Caption: MET signaling pathway and blockade by MET inhibitors. In cancer, the MET proto-oncogene is abnormally activated and stimulates other signaling pathways in tumor cells, notably PI3K/AKT, JAK/STAT, Ras/MAPK, SRC, and Wnt/beta-catenin []. Type 1a inhibitor crizotinib blocks ATP binding to prevent the phosphorylation of the receptor, whereas type 1b inhibitors such as capmatinib are more specific and bind to a pocket adjacent to the ATP binding site. This figure was generated by BioRender.
Paper: The Development and Role of Capmatinib in the Treatment of MET-Dysregulated Non-Small Cell Lung Cancer—A Narrative Review. Robert Hsu, et al. Cancers (Basel). 2023 Jul;15(14):3561. PMC10377299, F1
Pathway figure: Development and Role of Capmatinib in the Treatment of MET-Dysregulated Non-Small Cell Lung Cancer—A Narrative Review
